EC 1.2.1.64: 4-hydroxybenzaldehyde dehydrogenase (NAD(+))

Reaction catalysed:
- 4-hydroxybenzaldehyde + NAD(+) + H2O = 4-hydroxybenzoate + NADH + 2 H(+)
Other names: 4-hydroxybenzaldehyde dehydrogenase; p-hydroxybenzaldehyde dehydrogenase
Comments:
- The bacterial enzyme (characterized from an unidentified denitrifying bacterium) is involved in an anaerobic toluene degradation pathway.
- The plant enzyme is involved in formation of 4-hydroxybenzoate, a cell wall-bound phenolic acid that plays a major role in plant defense against pathogens. cf. EC 1.2.1.96.
Class: Oxidoreductases (EC 1.-.-.-) > Acting on the aldehyde or oxo group of donors (EC 1.2.-.-) > With NAD(+) or NADP(+) as acceptor (EC 1.2.1.-)
Rhea reactions: 4-hydroxybenzaldehyde + NAD(+) + H2O = 4-hydroxybenzoate + NADH + 2 H(+) (RHEA:20305)

Swiss-Prot proteins (2 in 2 organisms):
- Corynebacterium glutamicum (strain ATCC 13032 / DSM 20300 / JCM 1318 / BCRC 11384 / CCUG 27702 / LMG 3730 / NBRC 12168 / NCIMB 10025 / NRRL B-2784 / 534): vdh (Q8NMB0)
- Saccharomyces cerevisiae (strain ATCC 204508 / S288c) (Baker's yeast): HFD1 (Q04458)
